mir203a (ZFIN:ZDB-MIRNAG-041217-2)
Organism: Danio rerio
Type: Gene Ontology causal activity model

Annotated activities:
- mir203a has no recorded molecular function [no data found: GO_REF:0000015]
- mir203a acts causally upstream of or within miRNA-mediated post-transcriptional gene silencing [mutant phenotype: PMID 19015519]
- mir203a acts causally upstream of or within fin regeneration [mutant phenotype: PMID 19015519]
- mir203a acts causally upstream of or within skeletal muscle fiber development [genetic interaction: PMID 28483596]
Other statements:
- mir203a has no recorded location [no data found: GO_REF:0000015]